Proposed model of host signaling cascade in response to microbial signals to promote hematopoiesis
Hematopoiesis and the bacterial microbiome. Hannah Yan, et al. Blood. 2018 Aug 9;132(6):559-564. PMC6085989, F1

Proposed model of host signaling cascade in response to microbial signals to promote hematopoiesis. MAMPs activate the TLR pathway, and meso-diaminopimelic acid (DAP) activates the NOD1 pathway in stromal cells. The TLR and NOD1 pathways can cross talk at tumor necrosis factor receptor-associated factor 3 (TRAF3) and induce type I interferon (IFN) production. These type I IFNs can then activate the type I IFN pathway via signal transducer and activator of transcription 1 (STAT1) in HSPCs and activate a gene profile that is necessary to promote hematopoiesis.

Text mining of the figure suggests these Homo sapiens genes: TLR4, JAK1, TYK2, DAP, NOD1, STAT1, STAT2, TRAF3, IRF9, IRF3, MYD88
